EC 2.7.11.23: [RNA-polymerase]-subunit kinase (BRENDA) (part 4 of 4)

Muehlbacher, W.; Mayer, A.; Sun, M.; Remmert, M.; Cheung, A.C.; Niesser, J.; Soeding, J.; Cramer, P. Structure of Ctk3, a subunit of the RNA polymerase II CTD kinase complex, reveals a noncanonical CTD-interacting domain fold (2015), Proteins, 83, 1849-1858.
Organisms: Schizosaccharomyces pombe
Protein: ctk3 (Q9USJ8)
Natural substrates and products: ATP + [DNA-directed RNA polymerase] -> ADP + phospho-[DNA-directed RNA polymerase]
Substrates and products: Ctk3 shows no binding to CTD peptides
Cofactors: ATP
Metals and ions: Mg2+ (required)
Function: structure and function of the CTDK-I complex, overview. Prediction of a possible CTD-binding domain (CID) in the N-terminal region of Ctk3 and of a three-helix bundle in the C-terminal region of Ctk3; physiological function (CTDK-I is a yeast kinase complex that phosphorylates the C-terminal repeat domain (CTD) of RNA polymerase II (Pol II) to promote transcription elongation. CTDK-I contains the cyclin-dependent kinase Ctk1 (homologous to human CDK9/CDK12), the cyclin Ctk2 (human cyclin K), and the yeast-specific subunit Ctk3, which is required for CTDK-I stability and activity)
Subunits: the enzyme Ctk3 consists of a N-terminal CTD-interacting domain (CID) and a C-terminal three helix bundle domain. The structure reveals eight helices arranged into a right-handed superhelical fold. Ctk3 shows no binding to CTD peptides. Structure and function of the CTDK-I complex, overview. Ctk1 (Lsk1) associates with its cyclin partner Ctk2 (Lsc1) and a third subunit, Ctk3 (Lsg1), to form the CTD kinase I (CTDK-I) complex. This trimeric structure is unique amongst CDK complexes. The Ctk3 N-terminal domain has a noncanonical surface
Crystal structure: N-terminal domain of the Ctk3 homologue, hanging drop vapor diffusion method, mixing of 14.5 mg/ml protein in 50 mM HEPES pH 8.0, 50 mM NaCl, 1 mM DTT, with reservoir solution containing 26% PEG 6000, 100 mM citric acid, pH 4.0, 0.8 M lithium chloride, and 5 mM Tris(2-carboxyethyl)phosphin, 4°C, X-ray diffraction structure determination and analysis at 2.0 A resolution
Cloning: recombinant expression of C-terminally His6-tagged Ctk3 (residues 1-218) and the Ctk3 N-terminal domain (residues 1-140) in Escherichia coli strain BL21(DE3)RIL or in strain B834 for the selenomethionine-labeled variants
Purification: recombinant C-terminally His6-tagged wildtype and selenomethionine-labeled Ctk3 and the Ctk3 N-terminal domain from Escherichia coli strain BL21(DE3)RIL or strain B834 by nickel affinity chromatography, dialysis, tag removal by thrombin cleavage, followed by anion exchange chromatography and gel filtration
Names used: CTD kinase; CTD kinase subunit 3; CTD kinase subunit gamma; CTDK-I; CTDK-I gamma subunit; Ctk3; RNA polymerase II CTD kinase

Li, X.; Chatterjee, N.; Spirohn, K.; Boutros, M.; Bohmann, D. Cdk12 is a gene-selective RNA polymerase II kinase that regulates a subset of the transcriptome, including Nrf2 target genes (2016), Sci. Rep., 6, 21455.
Organisms: Drosophila melanogaster
Natural substrates and products: ATP + [DNA-directed RNA polymerase II] -> ADP + phospho-[DNA-directed RNA polymerase II] (Cdk12 acts on the Ser2 residue in Pol II CTD heptad repeats)
Cofactors: ATP
Metals and ions: Mg2+ (required)
Function: malfunction (cells lacking CDK12 function are viable and able to proliferate. Antioxidant gene expression is compromised in flies with reduced Cdk12 function, which makes them oxidative stress sensitive, Cdk12 knockdown increases sensitivity to oxidative stress); metabolism (the enzyme is involved in the regulation of the Nrf2 signalling pathway); physiological function (Cdk12 is a gene-selective RNA polymerase II kinase that regulates a subset of the transcriptome, including Nrf2 target genes. The enzyme engages a global shift in gene expression to switch cells from a metabolically active state to stress-defence mode when challenged by external stress. Cdk12 is not essential for bulk mRNA transcription. Cdk12 may be specifically required for stress activated gene expression. Cdk12 suppresses genes that support metabolic functions in stressed conditions. Cdk12 is a positive regulator of CncC target gene activity. Cdk12 is required for Nrf2 reporter activity in vivo, Cdk12 is critical for the expression of endogenous Nrf2 target genes. Cdk12 promotes stress resistance and overall survival in oxidative stress conditions)
Localisation: nucleus
Source tissue: S2 cell
Variants: knockdown of Cdk12 by expression of hairpin RNA
Names used: CDK12; Pol II kinase; RNA polymerase II kinase

Narita, T.; Ishida, T.; Ito, A.; Masaki, A.; Kinoshita, S.; Suzuki, S.; Takino, H.; Yoshida, T.; Ri, M.; Kusumoto, S.; Komatsu, H.; Imada, K.; Tanaka, Y.; Takaori-Kondo, A.; Inagaki, H.; Scholz, A.; Lienau, P.; Kuroda, T.; Ueda, R.; Iida, S. Cyclin-dependent kinase 9 is a novel specific molecular target in adult T-cell leukemia/lymphoma (2017), Blood, 130, 1114-1124 .
Organisms: Mus musculus
Protein: Cdk9 (Q99J95)
Natural substrates and products: ATP + [RNA polymerase II] -> ADP + phospho-[RNA polymerase II] (cyclin-dependent kinase 9 (CDK9) is a subunit of the positive transcription elongation factor b (P-TEFb) complex that regulates gene transcription elongation by phosphorylating the C-terminal domain (CTD) of RNA polymerase II)
Substrates and products: ATP + [RNA polymerase II] -> ADP + phospho-[RNA polymerase II]
Inhibitors (-): BAY 1143572 (novel and highly selective CDK9/P-TEFb inhibitor)
Function: drug target (the highly selective CDK9/P-TEFb inhibitor BAY1143572 shows strong potential as a treatment of adult T-cell leukemia/lymphoma (ATL)); malfunction (the deregulation of CDK9/PTEFb has important implications for many cancer types); metabolism (cyclin-dependent kinase 9 (CDK9) is a subunit of the positive transcription elongation factor b (P-TEFb) complex that regulates gene transcription elongation by phosphorylating the C-terminal domain (CTD) of RNA polymerase II)
Names used: CDK9; cyclin-dependent kinase 9

Duan, J.; Liu, Q.; Su, S.; Cha, J.; Zhou, Y.; Tang, R.; Liu, X.; Wang, Y.; Liu, Y.; He, Q. The Neurospora RNA polymerase II kinase CTK negatively regulates catalase expression in a chromatin context-dependent manner (2020), Environ. Microbiol., 22, 76-90 .
Organisms: Neurospora crassa, Neurospora crassa 87-3
Natural substrates and products: ATP + [RNA polymerase II carboxyl terminal domain] -> ADP + phospho-[RNA polymerase II carboxyl terminal domain] (phosphorylation at Ser-2) [Neurospora crassa, Neurospora crassa 87-3]
Function: malfunction (deletion of enzyme complex components in Neurospora leads to high CAT-3 expression level and resistance to H2O2-induced reactive oxygen species stress. Subunit CTK-1 deletion leads to dramatic decreases of SET-2 recruitment and histone H3 K36me3 modification) [Neurospora crassa]; metabolism (the enzyme complex participates in the transcription elongation of cat-3 and is required for the regulation of the cat-3 and cat-1) [Neurospora crassa]
Names used: CTK-1 (catalytic subunit) [Neurospora crassa]; RNA Pol II CTD kinase [Neurospora crassa]; RNA polymerase II carboxyl terminal domain kinase complex [Neurospora crassa]; RNA polymerase II kinase [Neurospora crassa]; RNAPII CTD kinase complex [Neurospora crassa]

Donnio, L.M.; Lagarou, A.; Sueur, G.; Mari, P.O.; Giglia-Mari, G. CSB-dependent cyclin-dependent kinase 9 degradation and RNA polymerase II phosphorylation during transcription-coupled repair (2019), Mol. Cell. Biol., 39, e00225-18 .
Organisms: Homo sapiens
Protein: CDK9 (P50750)
Natural substrates and products: ATP + [RNA polymerase II] -> ADP + phospho-[RNA polymerase II] (the CDK9 subunit of positive transcription elongation factor b phosphorylates RNA polymerase II at its Ser-2 carboxy-terminal domain repeat)
Substrates and products: during transcription after repair, UV irradiation induces a specific Ser-2 phosphorylation of the RNA polymerase II and this phosphorylation is Cockayne syndrome group B protein-dependent. The CDK9 subunit of positive transcription elongation factor b is not responsible for this phosphorylation but instead might play a nonenzymatic role in transcription restart after DNA repair
Localisation: nucleus
Source tissue: MRC-5 cell
Names used: CDK9 (subunit of positive transcription elongation factor b); positive transcription elongation factor b

Nieto Moreno, N.; Villafanez, F.; Giono, L.E.; Cuenca, C.; Soria, G.; Munoz, M.J.; Kornblihtt, A.R. GSK-3 is an RNA polymerase II phospho-CTD kinase (2020), Nucleic Acids Res., 48, 6068-6080 .
Organisms: Homo sapiens
Substrates and products: ATP + [carboxy terminal domain of RNA polymerase II] -> ADP + phospho-[carboxy terminal domain of RNA polymerase II] (the enzyme GSK-3 phosphorylates the carboxy terminal domain of RNA polymerase II in vitro, but preferentially when the substrate is previously phosphorylated, consistently with the requirement of a priming phosphorylation reported for GSK-3 efficacy)
Metals and ions: Mg2+ (10 mM used in assay conditions); Mn2+ (1 mM used in assay conditions)
Inhibitors (-): 6-[(2-[[4-(2,4-dichlorophenyl)-5-(4-methyl-1H-imidazol-2-yl)pyrimidin-2-yl]amino]ethyl)amino]pyridine-3-carbonitrile; GW779439X (21% inhibition at 0.0001 mM); GW801372X (33% inhibition at 0.0001 mM); GW805758X (36% inhibition at 0.0001 mM); GW806290X (22% inhibition at 0.0001 mM); GW810578X (26% inhibition at 0.0001 mM); N-(4-methoxybenzyl)-2-(5-nitro-1,3-thiazol-2-yl)acetamide
Function: malfunction (enzyme GSK-3 inhibition only prevents CTD hyperphosphorylation triggered by UV but not basal phosphorylation. Enzyme inhibition abrogates both the reduction in RNA polymerase II elongation and changes in AS elicited by UV. GSK-3 inhibition prevents UV-induced apoptosis); physiological function (GSK-3 is a kinase involved in the transcriptional response to UV-induced DNA damage)
Source tissue: HEK-293T cell; HeLa cell
Variants: K85A (kinase-dead mutant of isoform GSK-3beta)
Names used: glycogen synthase kinase 3; GSK-3; GSK-3beta (isoform); RNA polymerase II phospho-CTD kinase; RNAPII phospho-CTD kinase